Reaction: L-alanine (MNXM1105732) + sulfur dioxide (MNXM4835) = 3-sulfino-L-alanine (MNXM1364516) + H(+) (MNXM1)
Mass and charge balanced.

The same reaction in each source database:
- BiGG: L-Alanine + Sulfur dioxide = 3-Sulfino-L-alanine + 2 H+
- KEGG: 3-Sulfino-L-alanine <=> L-Alanine + Sulfur dioxide
- SABIO-RK: 3-Sulfino-L-alanine = L-Alanine + SO2
- ModelSEED: H+ + 3-Sulfinoalanine = L-Alanine + Sulfur dioxide

Names: L-cysteine sulfinic acid desulfurase; 3-sulfino-L-alanine 4-carboxy-lyase; 3-Sulfino-L-alanine 4-carboxy-lyase; R00863; aspartate 4-decarboxylase; cystathionine gamma-lyase
EC numbers: 4.1.1.12 (aspartate 4-decarboxylase); 4.4.1.1 (cystathionine gamma-lyase)
Source identifiers: BiGG CYSSADS, KEGG R00863, SABIO-RK 1198, ModelSEED rxn00624
MetaNetX MNXR97008
